Chorismate biosynthesis in Bdellovibrio bacteriovorus (strain ATCC 15356 / DSM 50701 / NCIMB 9529 / HD100)

Class: Metabolic intermediate biosynthesis

Sub-pathway: chorismate from D-erythrose 4-phosphate and phosphoenolpyruvate
Step 7 of 7: Chorismate synthase, gene aroC (Bd3493), UniProt Q6MHP7, EC 4.2.3.5
  5-O-(1-carboxyvinyl)-3-phosphoshikimate = chorismate + phosphate [RHEA:21020]
  Cofactors: FMNH2
  Function: Catalyzes the anti-1,4-elimination of the C-3 phosphate and the C-6 proR hydrogen from 5-enolpyruvylshikimate-3-phosphate (EPSP) to yield chorismate, which is the branch point compound that serves as the starting substrate for the three terminal pathways of aromatic amino acid biosynthesis. This reaction introduces a second double bond into the aromatic ring system.
  Evidence for the pathway: by sequence model
